Text mining of the figure suggests these Homo sapiens genes: TLR2, MYD88, CSF2, PTGS2, IL19, CXCL2, CCL3, IL23A, TNFAIP6, CXCL1, CCL7, TNFSF15

Caption: Eleven differentially upregulated genes between HU and HEU infants were submitted into the KEGG pathway finder to determine pathway specific effects. Genes with higher upregulation involved in anti- (blue) and pro-inflammatory (red) responses are shown for the corresponding HU or HEU condition. Effect of dampened CSF2 and PTGS2 are shown for HEU monocytes (gray text, dashed lines)
Paper: Maternal HIV status skews transcriptomic response in infant cord blood monocytes exposed to BCG. Chloe I. Jones, et al. AIDS. ;35(1):23-32. PMC7718394, F5
Pathway figure: Simplified diagram illustrating altered innate signaling following BCG treatment of HU and HEU monocytes
